MNXR161839: Phospholipid: diacylglycerol acyltransferase (18:1(9Z)/16:0/16:1(9Z))

Reaction: 1-18:0-2-lysophosphatidylcholine + Triacylglycerol (18:1(9Z)/16:0/16:1(9Z)) = Phosphatidylcholine(18:0/16:1(9Z)) + 1,2-Diacyl-sn-glycerol (1-(9Z)-octadecenoyl,2-hexadecanoyl, 18:1(9Z)/16:0)
Not balanced or not checked.

The same reaction in each source database:
- BiGG PLDAGAT_OLE_PALM_HDE_PC_4_c (Phospholipid: diacylglycerol acyltransferase (18:1(9Z)/16:0/16:1(9Z))): 1-18:0-2-lysophosphatidylcholine + Triacylglycerol (18:1(9Z)/16:0/16:1(9Z)) = 1,2-Diacyl-sn-glycerol (1-(9Z)-octadecenoyl,2-hexadecanoyl, 18:1(9Z)/16:0) + Phosphatidylcholine(18:0/16:1(9Z))
